Automatic matches of the figure's words to Homo sapiens gene names (unchecked): FYN, LYN, SPHK1, SPHK2, PGD
Automatic matches of the figure's words to Mus musculus gene names (unchecked): Fyn, Lyn, Sphk1, Sphk2, Spl, Pgd, Paf

Caption: Antigens induce allergic responses via crosslinking of IgE-bound FcεRI receptors on the surface of mast cells, triggering elaborate signaling cascades that result in degranulation and immediate release of a plethora of inflammatory mediators. One such pathway is the activation of SphK1 and SphK2 and the subsequent production of S1P. S1P can be degraded by SPP or SPL, leading to the production of PE. Intracellular S1P can then be secreted from mast cells via the ABCC1 transporter to bind its receptors extracellularly, or may act intracellularly to induce calcium release independent of phosphatidylinositol (3,4,5)-trisphosphate. Extracellular signaling through S1P1 is important for migration of mast cells to sites of inflammation, while S1P2 inhibits motility, probably to resolve cellular movement upon arrival at target sites and also aids in degranulation. Calcium influx is necessary for processes that are critical to the induction of allergic responses and anaphylaxis, such as degranulation and activation of cPLA2, and various transcription factors. Histamine and PAF induce vasodilation, ASM contraction, and increase vascular permeability and mucus production. Activation of cPLA2 is the rate-limiting step in the production of all eicosanoids, including PGD2 and CysLTs, which themselves induce vasodilation, bronchoconstriction vascular permeability, epithelial and endothelial cell activation and proliferation, immune cell recruitment, migration and ASM activation and proliferation. Release of immediate mediators of inflammation from mast cells is followed by increased transcription of various cytokine and chemokine factors that induce mucus production, bronchoconstriction and immune cell recruitment. Collectively, mast-cell mediators promote inflammation and, furthermore, function to activate and recruit other immune cells, thereby exacerbating the symptoms of allergy and anaphylaxis. ASM: Airway smooth muscle; cPLA: Cytosolic phospholipase A2; CysLT: Cysteinyl leukotriene; PAF: Platelet-activating factor; PE: Phosphatidylethanoloamine; PGD2: Prostaglandin D2; PG: Prostaglandin; SphK: Sphingosine kinase; S1P: Sphingosine-1-phosphate; SPL: S1P lyase; SPP: Specific phosphatase.
Paper: Sphingosine-1-phosphate synthesis and functions in mast cells. Megan M Price, et al. Future Lipidol. ;3(6):665-674. PMC2749270, F1
Pathway figure: Sphingosine-1-phosphate synthesis and functions in mast cells
